Organism: Homo sapiens

Complexes listed under this subunit:
[this subunit] x4 [PDB; PDB:8q4j, PDB:6y2h, PDB:8q4i]

Subunit: CLIC5